SBML model, repository KevinJChen/cellcollective: T-LGL Survival Network 2011 Reduced Network

Publication: PMID 22102804

The blood cancer T cell large granular lymphocyte (T-LGL) leukemia is a chronic disease characterized by a clonal proliferation of cytotoxic T cells. As no curative therapy is yet known for this disease, identification of potential therapeutic targets is of immense importance. In this paper, we perform a comprehensive dynamical and structural analysis of a network model of this disease. By employing a network reduction technique, we identify the stationary states (fixed points) of the system, representing normal and diseased (T-LGL) behavior, and analyze their precursor states (basins of attraction) using an asynchronous Boolean dynamic framework. This analysis identifies the T-LGL states of 54 components of the network, out of which 36 (67%) are corroborated by previous experimental evidence and the rest are novel predictions. We further test and validate one of these newly identified states experimentally. Specifically, we verify the prediction that the node SMAD is over-active in leukemic T-LGL by demonstrating the predominant phosphorylation of the SMAD family members Smad2 and Smad3. Our systematic perturbation analysis using dynamical and structural methods leads to the identification of 19 potential therapeutic targets, 68% of which are corroborated by experimental evidence. The novel therapeutic targets provide valuable guidance for wet-bench experiments. In addition, we successfully identify two new candidates for engineering long-lived T cells necessary for the delivery of virus and cancer vaccines. Overall, this study provides a bird's-eye-view of the avenues available for identification of therapeutic targets for similar diseases through perturbation of the underlying signal transduction network.

Compartments: cytosol

Species
- IAP : symbol S_1; initial 0; levels 0-1. baculoviral IAP repeat-containing 2 (BIRC2) UniProt Accession ID: Q13490 baculoviral IAP repeat-containing 3 (BIRC3) UniProt Accession ID: Q13489 baculoviral IAP repeat-containing 4 (BIRC4)
- S1P: symbol S_2; initial 0; levels 0-1. Sphingosine-1-phosphate PubChem ID: 5283560 Molecular Formula: C18H38NO5P Molecular Weight: 379.471782
- DISC : symbol S_3; initial 0; levels 0-1. Death inducing signaling complex UniProt AcessionID: O14763 For more info: http://www.ncbi.nlm.nih.gov/mesh/?term=death+inducing+signaling+complex
- Apoptosis : symbol S_4; initial 0; levels 0-1. Cell death
- TCR: symbol S_5; initial 0; levels 0-1. Zeta-chain (TCR) associated protein kinase 70kDa [Homo sapiens(human)] UniProt ID: Q6ISU1 Gene Name: ZAP70 NCBI Gene ID: 7535 T Cell Receptor complex coreceptors in CD8 cells For more info: http://www.ncbi.nlm.nih.gov/mesh/68019672
- CTLA4 : symbol S_6; initial 0; levels 0-1. cytotoxic T-lymphocyte-associated protein 4 UniProt AccessionID: P16410 Gene Name: CTLA4 Gene ID: 1493 For more info: http://www.ncbi.nlm.nih.gov/mesh/67556706
- SMAD : symbol S_7; initial 0; levels 0-1. small mothers against decapentaplegic 2 UniProt AccessionID: Q15796 small mothers against decapentaplegic 3 UniProt AccessionID: P84022 (MAPK Network [1]) SMAD family member 4 small mothers against decapentaplegic 4 9 UniProt AccessionID: Q13485 Gene Name: SMAD4 Gene ID: 408
- GPCR : symbol S_8; initial 0; levels 0-1. G protein coupled receptors (mouse) UniProt AccessionID: P35413
- FLIP : symbol S_9; initial 0; levels 0-1. FLICE inhibitory protein/ CASP8 and FADD-like apoptosis regulator For more info: http://www.ncbi.nlm.nih.gov/mesh/68053446
- Ceramide : symbol S_10; initial 0; levels 0-1. Ceramide, a small molecule for more info: http://www.ncbi.nlm.nih.gov/mesh/68002518
- BID : symbol S_11; initial 0; levels 0-1. BH3 interacting domain death agonist [Homo sapiens (human)] UniProt Accession ID: P55957 Gene Name: BID Gene ID: 637
- MCL1: symbol S_12; initial 0; levels 0-1. myeloid cell leukemia sequence 1 (BCL2-related) UniProt AccessionID: Q07820 For more info: http://www.ncbi.nlm.nih.gov/mesh/67579095
- Fas: symbol S_13; initial 0; levels 0-1. Fas (TNF receptor superfamily, member 6) Uniprot ID: P25445
- sFas: symbol S_14; initial 0; levels 0-1. Fas (TNF receptor superfamily, member 6)
- CREB: symbol S_15; initial 0; levels 0-1. cAMP responsive element binding protein 1 Cyclic AMP-responsive element-binding protein 1 UniProt ID: P16220 Gene Name: CREB1 Gene ID: 1385
- Caspase: symbol S_16; initial 0; levels 0-1. Caspase3, Apoptosis cysteine related peptidase UniProt Accession ID: P42574
- P2: symbol S_17; initial 0; levels 0-1. T cell activation signal stimulation
- IFNG : symbol S_18; initial 0; levels 0-1. Interferon, gamma [Homo sapiens(human)] UniProt Accession ID: P01579 Gene Name: IFNG NCBI Gene ID: 3458

Logical rules
- IAP : level 1 if not (S_11 = 1 or S_4 = 1); otherwise 0
   inputs: Apoptosis  (inhibits), BID  (inhibits)
   Apoptosis and BID inhibit IAP.
- S1P: level 1 if not (S_4 = 1 or S_10 = 1); otherwise 0
   inputs: Ceramide  (inhibits), Apoptosis  (inhibits)
   Apoptosis and Ceramide inhibit S1P.
- DISC : level 1 if S_13 = 1 and not (S_4 = 1 or S_9 = 1) or S_10 = 1 and not (S_4 = 1); otherwise 0
   inputs: Ceramide  (activates), Apoptosis  (inhibits), Fas (activates), FLIP  (inhibits)
   Fas and Ceramide activate DISC. Apoptosis inhibits DISC and is dominant to both Fas and Ceramide. FLIP inhibits DISC and is dominant to Fas.'
- Apoptosis : level 1 if S_16 = 1 or S_4 = 1; otherwise 0
   inputs: Apoptosis  (activates), Caspase (activates)
   Apoptosis and Caspase activate Apoptosis.
- TCR: level 1 if not (S_4 = 1 or S_6 = 1); otherwise 0
   inputs: Apoptosis  (inhibits), CTLA4  (inhibits)
   Apoptosis and CTLA4 inhibit TCR.
- CTLA4 : level 1 if S_5 = 1 and not (S_4 = 1); otherwise 0
   inputs: Apoptosis  (inhibits), TCR (activates)
   TCR activates CTLA4. Apoptosis inhibits CTLA4 and is dominant to TCR.
- SMAD : level 1 if S_8 = 1 and not (S_4 = 1); otherwise 0
   inputs: GPCR  (activates), Apoptosis  (inhibits)
   GPCR activates SMAD. Apoptosis inhibits SMAD and is dominant to GPCR.
- GPCR : level 1 if S_2 = 1 and not (S_4 = 1); otherwise 0
   inputs: S1P (activates), Apoptosis  (inhibits)
   Sip activates GPCR. Apoptosis inhibits GPCR and is dominant to SiP.
- FLIP : level 1 if not (S_3 = 1 or S_4 = 1); otherwise 0
   inputs: Apoptosis  (inhibits), DISC  (inhibits)
   Apoptosis and DISC inhibit FLIP.
- Ceramide : level 1 if S_13 = 1 and not (S_2 = 1 or S_4 = 1); otherwise 0
   inputs: S1P (inhibits), Apoptosis  (inhibits), Fas (activates)
   Fas activates Ceramide. Apoptosis and S1p inhibit Ceramide and are dominant to Fas.
- BID : level 1 if not (S_12 = 1 or S_4 = 1); otherwise 0
   inputs: MCL1 (inhibits), Apoptosis  (inhibits)
   Apoptosis and MCL1 inhibits BID.
- MCL1: level 1 if not (S_4 = 1 or S_3 = 1); otherwise 0
   inputs: Apoptosis  (inhibits), DISC  (inhibits)
   Apoptosis and DISC inhibit MCL1.
- Fas: level 1 if not (S_14 = 1 or S_4 = 1); otherwise 0
   inputs: Apoptosis  (inhibits), sFas (inhibits)
   Apoptosis and sFas inhibit Fas.
- sFas: level 1 if S_2 = 1 and not (S_4 = 1); otherwise 0
   inputs: Apoptosis  (inhibits), S1P (activates)
   S1P activates sFas. Apoptosis inhibits sFas and is dominant to S1P.
- CREB: level 1 if S_18 = 1 and not (S_4 = 1); otherwise 0
   inputs: Apoptosis  (inhibits), IFNG  (activates)
   IFNG activates CREB. Apoptosis inhibits CREB and is dominant to IFNG.
- Caspase: level 1 if S_11 = 1 and not (S_1 = 1 or S_4 = 1) or S_3 = 1 and not (S_4 = 1); otherwise 0
   inputs: Apoptosis  (inhibits), BID  (activates), DISC  (activates), IAP  (inhibits)
   DISC and BID activate Caspase. Apoptosis inhibits Caspase and is dominant to DISC and BID. IAP inhibits Caspase and is dominant to BID.
- P2: level 1 if S_17 = 1 and not (S_4 = 1) or S_18 = 1 and not (S_4 = 1); otherwise 0
   inputs: Apoptosis  (inhibits), IFNG  (activates), P2 (activates)
   P2 and IFNG activate P2. Apoptosis inhibits P2 and is dominant to P2 and IFNG.
- IFNG : level 1 if not (S_17 = 1 or S_4 = 1 or S_7 = 1); otherwise 0
   inputs: Apoptosis  (inhibits), SMAD  (inhibits), P2 (inhibits)
   Apoptosis, SMAD, and P2 inhibit IFNG.